Pathway: pyridoxal 5'-phosphate salvage
Organism: Frankia casuarinae (strain DSM 45818 / CECT 9043 / HFP020203 / CcI3)

Class: Cofactor metabolism

Sub-pathway: pyridoxal 5'-phosphate from pyridoxamine 5'-phosphate
Step 1 of 1: Pyridoxine/pyridoxamine 5'-phosphate oxidase, gene pdxH (Francci3_0079), UniProt Q2JGW9, EC 1.4.3.5
  pyridoxamine 5'-phosphate + O2 + H2O = pyridoxal 5'-phosphate + H2O2 + NH4(+) [RHEA:15817]
  pyridoxine 5'-phosphate + O2 = pyridoxal 5'-phosphate + H2O2 [RHEA:15149]
  Cofactors: FMN
  Evidence for the pathway: by sequence model

Sub-pathway: pyridoxal 5'-phosphate from pyridoxine 5'-phosphate
Step 1 of 1: Pyridoxine/pyridoxamine 5'-phosphate oxidase, gene pdxH (Francci3_0079), UniProt Q2JGW9, EC 1.4.3.5
  pyridoxamine 5'-phosphate + O2 + H2O = pyridoxal 5'-phosphate + H2O2 + NH4(+) [RHEA:15817]
  pyridoxine 5'-phosphate + O2 = pyridoxal 5'-phosphate + H2O2 [RHEA:15149]
  Cofactors: FMN
  Evidence for the pathway: by sequence model
